CDKL5
Type: protein
Organism: Homo sapiens
Identifier: O76039
Protein name: Cyclin-dependent kinase-like 5

Targets:
- CDKL5 up-regulates the activity of CDKL5 by phosphorylation at Thr169, Tyr171. PMID 16935860
- CDKL5 down-regulates the activity of AMPH by phosphorylation at Ser293. PMID 23651931
- CDKL5 down-regulates the activity of SOX9 by phosphorylation at Ser199. PMID 32317630
- CDKL5 acts, with unknown effect, on LRRC4C by phosphorylation at Ser631. PMID 22922712
- CDKL5 acts, with unknown effect, on MECP2 by phosphorylation. PMID 16935860